Category: Nuclear outer membrane
Organism: Homo sapiens
Source: Membranome, membrane

Members (9):
1. AATK, CTDNEP1, KASH5, PGRMC2, SYNE1, SYNE2, SYNE3, SYNE4, TNMD